Organism: Homo sapiens
Source: HGNC, mainclass

Members (71):
- OR2A1, OR2A12, OR2A14, OR2A2, OR2A25, OR2A4, OR2A5, OR2A7, OR2AE1, OR2AG1, OR2AG2, OR2AJ1, OR2AK2, OR2AP1, OR2AT4, OR2B11, OR2B2, OR2B3, OR2B6, OR2B8, OR2C1, OR2C3, OR2D2, OR2D3, OR2F1, OR2F2, OR2G2, OR2G3, OR2G6, OR2H1, OR2H2, OR2I1, OR2J1, OR2J2, OR2J3, OR2K2, OR2L13, OR2L2, OR2L3, OR2L5, OR2L8, OR2M2, OR2M3, OR2M4, OR2M5, OR2M7, OR2S2, OR2T1, OR2T10, OR2T11
- OR2T12, OR2T2, OR2T27, OR2T29, OR2T3, OR2T33, OR2T34, OR2T35, OR2T4, OR2T5, OR2T6, OR2T7, OR2T8, OR2V1, OR2V2, OR2W1, OR2W3, OR2W5P, OR2W6P, OR2Y1, OR2Z1

Category: Olfactory receptors, family 2